Enzyme: PKA
Species: Ovis aries
Database: iPTMnet
Note: the organism is that of the substrates

Substrates (phosphorylation sites) (2):
- AANAT (aralkylamine N-acetyltransferase): S205 (UniProt); T31 (UniProt); PMID 15644438, 11427721
- FBP1 (fructose-bisphosphatase 1): S208 (UniProt); PMID 6316885
